Kinetic measurements of one enzymatic reaction
Acinetobacter baumannii: UDP-N-acetylglucosamine 1-carboxyvinyltransferase (EC 2.5.1.7), A0A0R0VXX6. Source: UDP-N- Acetylglucosamine enolpyruvyl transferase (MurA) of Acinetobacter baumannii (AbMurA): Structural and functional properties (PMID 28064057).
  forward direction; rate law Michaelis-Menten; recombinant; pH 7.5, 37 °C; Vmax 8.717e-13 ± 3.333e-14 mol/s, Km(Phosphoenolpyruvate) 0.001806 ± 0.00023 M, concentration(UDP-N-acetyl-D-glucosamine) 0.0005 M, concentration(unknown compound) 3e-06 M, concentration(Phosphoenolpyruvate) 0 to 0.005 M
  forward direction; rate law Michaelis-Menten; recombinant; pH 7.5, 37 °C; concentration(UDP-N-acetyl-D-glucosamine) 0 to 0.005 M, Km(UDP-N-acetyl-D-glucosamine) 0.001062 ± 9e-05 M, concentration(Phosphoenolpyruvate) 0.001 M, Vmax 3.94e-12 ± 8.333e-14 mol/s, concentration(unknown compound) 3e-06 M
  forward direction; inhibited by Phosphonomycin
Enterobacter cloacae: UDP-N-acetylglucosamine 1-carboxyvinyltransferase (EC 2.5.1.7), murA (P33038). Source: A novel inhibitor that suspends the induced fit mechanism of UDP-N- acetylglucosamine enolpyruvyl transferase (MurA) (PMID 15701635).
  forward direction; inhibited by N-Methyl-N-{2-[(1-naphthylsulfonyl)amino]-5-[(1-naphthylsulfonyl)oxy]benzoyl}-L-glutamic acid; rate law Competitive inhibition; recombinant; 20 °C; concentration(unknown compound) 4.5e-07 M, concentration(Phosphoenolpyruvate) 0.001 M, Ki(N-Methyl-N-{2-[(1-naphthylsulfonyl)amino]-5-[(1-naphthylsulfonyl)oxy]benzoyl}-L-glutamic acid) 1.6e-05 ± 1.5e-06 M, concentration(N-Methyl-N-{2-[(1-naphthylsulfonyl)amino]-5-[(1-naphthylsulfonyl)oxy]benzoyl}-L-glutamic acid) 0 to 5e-05 M
Enterobacter cloacae: UDP-N-acetylglucosamine 1-carboxyvinyltransferase (EC 2.5.1.7), murA (P33038). Source: The fungal product terreic acid is a covalent inhibitor of the bacterial cell wall biosynthetic enzyme UDP-N-acetylglucosamine 1-carboxyvinyltransferase (MurA) (PMID 20392080).
  forward direction; inhibited by Terreic acid
  forward direction; inhibited by Phosphonomycin
Escherichia coli: UDP-N-acetylglucosamine 1-carboxyvinyltransferase (EC 2.5.1.7), murA (P0A749). Source: Identification and characterization of new inhibitors of the Escherichia coli MurA enzyme (PMID 11600375).
  forward direction; inhibited by Phosphonomycin
  forward direction; inhibited by 5-Chloro-4-phenyldithiol-3-one
  forward direction; inhibited by 3-Chloro-5,7-dimethyl-1H-pyrazolo[1,5-a]pyrimidin-2-one
  forward direction; inhibited by 1-Methyl-7,8,9,10-tetrahydro-6H-purino[8,7-b][1,3]thiazocine-2,4-dione
  forward direction; inhibited by 5-Chloro-4-(3,4-dichlorophenyl)dithiol-3-one
  forward direction; inhibited by 5-Dimethylamino-4-phenyldithiol-3-one
Escherichia coli: UDP-N-acetylglucosamine 1-carboxyvinyltransferase (EC 2.5.1.7), murA (P0A749). Source: Development of a whole- cell assay for peptidoglycan biosynthesis inhibitors (PMID 11897573).
  forward direction; inhibited by 4-(Dimethylamino)-1,1-diphenyl-1-prop-2-enoxybutan-2-one
Escherichia coli: UDP-N-acetylglucosamine 1-carboxyvinyltransferase (EC 2.5.1.7), murA (P0A749). Source: Sesquiterpene lactones are potent and irreversible inhibitors of the antibacterial target enzyme MurA (PMID 16945528).
  forward direction; inhibited by Phosphonomycin
  forward direction; inhibited by Cnicin
  forward direction; inhibited by Cynaropicrin
  forward direction; inhibited by Eupatoriopicrin
Escherichia coli: UDP-N-acetylglucosamine 1-carboxyvinyltransferase (EC 2.5.1.7), murA (P0A749). Source: 2-Aminotetralones: novel inhibitors of MurA and MurZ (PMID 18261901).
  forward direction; inhibited by 2-(4-Methylpiperazin-1-yl)-3,4-dihydro-2H-naphthalen-1-one
  forward direction; inhibited by 2-[4-(2-Hydroxyethyl)piperazin-1-yl]-6,7-dimethoxy-3,4-dihydro-2H-naphthalen-1-one
  forward direction; inhibited by 2-(4-Benzylpiperazin-1-yl)-6,7-dimethoxy-3,4-dihydro-2H-naphthalen-1-one
  forward direction; inhibited by 2-[4-(2-Hydroxyethyl)piperazin-1-yl]-3,4-dihydro-2H-naphthalen-1-one
  forward direction; inhibited by Phosphonomycin
Escherichia coli: UDP-N-acetylglucosamine 1-carboxyvinyltransferase (EC 2.5.1.7), murA (P0A749). Source: The fungal product terreic acid is a covalent inhibitor of the bacterial cell wall biosynthetic enzyme UDP-N-acetylglucosamine 1-carboxyvinyltransferase (MurA) (PMID 20392080).
  forward direction; inhibited by Terreic acid
  forward direction; inhibited by Phosphonomycin
Escherichia coli: UDP-N-acetylglucosamine 1-carboxyvinyltransferase (EC 2.5.1.7), murA (P0A749). Source: Recruitment of genes and enzymes conferring resistance to the nonnatural toxin bromoacetate (PMID 20921376).
  forward direction; inhibited by Bromoacetate
Escherichia coli: UDP-N-acetylglucosamine 1-carboxyvinyltransferase (EC 2.5.1.7), murA (P0A749). Source: Bromo-Cyclobutenaminones as New Covalent UDP-N-Acetylglucosamine Enolpyruvyl Transferase (MurA) Inhibitors (PMID 33153141).
  forward direction; inhibited by 2-Bromo-3-((4-methoxybenzyl)(methyl)amino)-4,4-dimethylcyclobut-2-en-1-one
  forward direction; inhibited by N-(2-bromo-4,4-dimethyl-3-oxocyclobut-1-en-1-yl)-N-methylbenzamide
  forward direction; inhibited by N-(2-bromo-4,4-dimethyl-3-oxocyclobut-1-en-1-yl)-N-methylacetamide
Escherichia coli: UDP-N-acetylglucosamine 1-carboxyvinyltransferase (EC 2.5.1.7), murA (P0A749). Source: Screening of compound library identifies novel inhibitors against the MurA enzyme of Escherichia coli (PMID 33860835).
  forward direction; rate law Michaelis-Menten; recombinant; 37 °C; concentration(unknown compound) 6e-07 M, concentration(Phosphoenolpyruvate) 0.0002 M, Km(UDP-N-acetyl-D-glucosamine) 2e-05 ± 5.02e-06 M
  forward direction; rate law Michaelis-Menten; recombinant; 37 °C; concentration(UDP-N-acetyl-D-glucosamine) 0.0002 M, concentration(unknown compound) 6e-07 mol, Km(Phosphoenolpyruvate) 9e-06 ± 3.11e-06 M
  forward direction; inhibited by Phosphonomycin
  forward direction; inhibited by 5-(Dimethylamino)-2-hydroxy-N'-[(E)-(4-nitrophenyl)methylene]benzohydrazide
  forward direction; inhibited by 5-(Dimethylamino)-2-hydroxy-N'-[(E)-2-thienylmethylene]benzohydrazide
  forward direction; inhibited by 5-(Dimethylamino)-2-hydroxy-N'-[(E)-(4-nitrophenyl)methylene]benzohydrazide; rate law Uncompetitive inhibition; recombinant; 37 °C; Ki(5-(Dimethylamino)-2-hydroxy-N'-[(E)-(4-nitrophenyl)methylene]benzohydrazide) 1.004e-05 ± 1.41e-06 M, concentration(unknown compound) 6e-07 M, concentration(UDP-N-acetyl-D-glucosamine) 7e-06 to 0.001 M, concentration(Phosphoenolpyruvate) 0.0002 M, concentration(5-(Dimethylamino)-2-hydroxy-N'-[(E)-(4-nitrophenyl)methylene]benzohydrazide) 7.8e-07 to 0.0001 M
  forward direction; inhibited by 5-(Dimethylamino)-2-hydroxy-N'-[(E)-(4-nitrophenyl)methylene]benzohydrazide; rate law Uncompetitive inhibition; recombinant; 37 °C; concentration(Phosphoenolpyruvate) 7e-06 to 0.001 M, concentration(5-(Dimethylamino)-2-hydroxy-N'-[(E)-(4-nitrophenyl)methylene]benzohydrazide) 7.8e-07 to 0.0001 M, Ki(5-(Dimethylamino)-2-hydroxy-N'-[(E)-(4-nitrophenyl)methylene]benzohydrazide) 1.61e-05 ± 2.22e-06 M, concentration(unknown compound) 6e-07 M, concentration(UDP-N-acetyl-D-glucosamine) 0.0002 M
  forward direction; inhibited by 5-(Dimethylamino)-2-hydroxy-N'-[(E)-2-thienylmethylene]benzohydrazide; rate law Uncompetitive inhibition; recombinant; 37 °C; concentration(UDP-N-acetyl-D-glucosamine) 7e-06 to 0.001 M, concentration(5-(Dimethylamino)-2-hydroxy-N'-[(E)-2-thienylmethylene]benzohydrazide) 7.8e-07 to 0.0001 M, concentration(Phosphoenolpyruvate) 0.0002 M, Ki(5-(Dimethylamino)-2-hydroxy-N'-[(E)-2-thienylmethylene]benzohydrazide) 2.52e-05 ± 3.2e-06 M, concentration(unknown compound) 6e-07 M
  forward direction; inhibited by 5-(Dimethylamino)-2-hydroxy-N'-[(E)-2-thienylmethylene]benzohydrazide; rate law Uncompetitive inhibition; recombinant; 37 °C; concentration(unknown compound) 6e-07 M, Ki(5-(Dimethylamino)-2-hydroxy-N'-[(E)-2-thienylmethylene]benzohydrazide) 2.71e-05 ± 1.7e-06 M, concentration(UDP-N-acetyl-D-glucosamine) 0.0002 M, concentration(5-(Dimethylamino)-2-hydroxy-N'-[(E)-2-thienylmethylene]benzohydrazide) 7.8e-07 to 0.0001 M, concentration(Phosphoenolpyruvate) 7e-06 to 0.001 M
Haemophilus influenzae: UDP-N-acetylglucosamine 1-carboxyvinyltransferase (EC 2.5.1.7), murA (P45025). Source: Inhibitory mechanism of novel inhibitors of UDP-N-acetylglucosamine enolpyruvyl transferase from Haemophilus influenzae (PMID 20075623).
  forward direction; inhibited by Ebselen
  forward direction; inhibited by Thimerosal
  forward direction; inhibited by Tetramethylthioperoxydicarbonic diamide
  forward direction; inhibited by Phosphonomycin
Mycobacterium tuberculosis: UDP-N-acetylglucosamine 1-carboxyvinyltransferase (EC 2.5.1.7), murA (P9WJM1). Source: Development of a one-pot assay for screening and identification of Mur pathway inhibitors in Mycobacterium tuberculosis (PMID 27734910).
  forward direction; recombinant; 37 °C; Vmax 6.383e-09 M s^-1, concentration(Phosphoenolpyruvate) 0.001 M, concentration(UDP-N-acetyl-D-glucosamine) 0.0002 to 0.003 M, concentration(unknown compound) 1.25e-07 M, Km(UDP-N-acetyl-D-glucosamine) 0.002048 M
  forward direction; recombinant; 37 °C; concentration(UDP-N-acetyl-D-glucosamine) 0.01 M, Vmax 2.883e-09 M s^-1, Km(Phosphoenolpyruvate) 0.0005278 M, concentration(Phosphoenolpyruvate) 0.0002 to 0.0025 M, concentration(unknown compound) 1.25e-07 M
Pseudomonas aeruginosa: UDP-N-acetylglucosamine 1-carboxyvinyltransferase (EC 2.5.1.7), murA (Q9HVW7). Source: Sesquiterpene lactones are potent and irreversible inhibitors of the antibacterial target enzyme MurA (PMID 16945528).
  forward direction; inhibited by Eupatoriopicrin
  forward direction; inhibited by Cnicin
  forward direction; inhibited by Cynaropicrin
  forward direction; inhibited by Parthenolide
  forward direction; inhibited by Phosphonomycin
Pseudomonas aeruginosa: UDP-N-acetylglucosamine 1-carboxyvinyltransferase (EC 2.5.1.7), murA (Q9HVW7). Source: A peptide inhibitor of MurA UDP- N-acetylglucosamine enolpyruvyl transferase: the first committed step in peptidoglycan biosynthesis (PMID 17030076).
  forward direction; inhibited by PEP 1354
Staphylococcus aureus: UDP-N-acetylglucosamine 1-carboxyvinyltransferase (EC 2.5.1.7), murA2 (P65456). Source: 2-Aminotetralones: novel inhibitors of MurA and MurZ (PMID 18261901).
  forward direction; inhibited by 2-(4-Methylpiperazin-1-yl)-3,4-dihydro-2H-naphthalen-1-one
  forward direction; inhibited by 2-[4-(2-Hydroxyethyl)piperazin-1-yl]-3,4-dihydro-2H-naphthalen-1-one
  forward direction; inhibited by 2-[4-(2-Hydroxyethyl)piperazin-1-yl]-6,7-dimethoxy-3,4-dihydro-2H-naphthalen-1-one
  forward direction; inhibited by 2-(4-Benzylpiperazin-1-yl)-6,7-dimethoxy-3,4-dihydro-2H-naphthalen-1-one
  forward direction; inhibited by Phosphonomycin
Staphylococcus aureus: UDP-N-acetylglucosamine 1-carboxyvinyltransferase (EC 2.5.1.7), murA2 (P65456). Source: The nature of Staphylococcus aureus MurA and MurZ and approaches for detection of peptidoglycan biosynthesis inhibitors (PMID 19298367).
  forward direction; inhibited by Phosphonomycin; rate law Random sequential; recombinant; pH 7.6; concentration(Phosphoenolpyruvate) 2.5e-05 to 0.0003 M, concentration(UDP-N-acetyl-D-glucosamine) 7.5e-05 to 0.0012 M, Km(UDP-N-acetyl-D-glucosamine) 0.0001686 ± 1.629e-05 M, concentration(unknown compound) 0.004 mg/ml, kcat/Km(UDP-N-acetyl-D-glucosamine) 5000 M^-1 s^-1, kcat 0.76 ± 0.02 s^-1, Km(Phosphoenolpyruvate) 1.157e-05 ± 2.47e-06 M, kcat/Km(Phosphoenolpyruvate) 7e+04 M^-1 s^-1
Staphylococcus aureus: UDP-N-acetylglucosamine 1-carboxyvinyltransferase (EC 2.5.1.7), murA1 (Q931H5). Source: 2-Aminotetralones: novel inhibitors of MurA and MurZ (PMID 18261901).
  forward direction; inhibited by 2-[4-(2-Hydroxyethyl)piperazin-1-yl]-6,7-dimethoxy-3,4-dihydro-2H-naphthalen-1-one
  forward direction; inhibited by 2-(4-Benzylpiperazin-1-yl)-6,7-dimethoxy-3,4-dihydro-2H-naphthalen-1-one
  forward direction; inhibited by Phosphonomycin
  forward direction; inhibited by 2-(4-Methylpiperazin-1-yl)-3,4-dihydro-2H-naphthalen-1-one
  forward direction; inhibited by 2-[4-(2-Hydroxyethyl)piperazin-1-yl]-3,4-dihydro-2H-naphthalen-1-one
Staphylococcus aureus: UDP-N-acetylglucosamine 1-carboxyvinyltransferase (EC 2.5.1.7), murA1 (Q931H5). Source: The nature of Staphylococcus aureus MurA and MurZ and approaches for detection of peptidoglycan biosynthesis inhibitors (PMID 19298367).
  forward direction; rate law Random sequential; recombinant; pH 7.6; kcat/Km(Phosphoenolpyruvate) 1e+05 M^-1 s^-1, Km(Phosphoenolpyruvate) 1.148e-05 ± 1.63e-06 M, concentration(UDP-N-acetyl-D-glucosamine) 7.5e-05 to 0.0012 M, concentration(unknown compound) 0.004 mg/ml, kcat/Km(UDP-N-acetyl-D-glucosamine) 9000 M^-1 s^-1, Km(UDP-N-acetyl-D-glucosamine) 0.0001239 ± 8.24e-06 M, kcat 1.13 ± 0.02 s^-1, concentration(Phosphoenolpyruvate) 2.5e-05 to 0.0003 M
Streptococcus pneumoniae: UDP-N-acetylglucosamine 1-carboxyvinyltransferase (EC 2.5.1.7), murA1 (Q8DNE8). Source: Two active forms of UDP-N-acetylglucosamine enolpyruvyl transferase in gram-positive bacteria (PMID 10894720).
  forward direction; rate law Ping Pong; recombinant; pH 7.5, 22 °C; concentration(UDP-N-acetyl-D-glucosamine) 0.0001 to 0.002 M, Km(Phosphoenolpyruvate) 3.7e-05 ± 4e-06 M, concentration(unknown compound) 2e-07 M, kcat/Km(Phosphoenolpyruvate) 1.1e+04 M^-1 s^-1, kcat 0.41 ± 0.01 s^-1, concentration(Phosphoenolpyruvate) 5e-05 to 0.0005 M, kcat/Km(UDP-N-acetyl-D-glucosamine) 1700 M^-1 s^-1, Km(UDP-N-acetyl-D-glucosamine) 0.000244 ± 2e-05 M
  forward direction; inhibited by Phosphonomycin
Streptococcus pneumoniae: UDP-N-acetylglucosamine 1-carboxyvinyltransferase (EC 2.5.1.7), murA2 (Q8DPV4). Source: Two active forms of UDP-N-acetylglucosamine enolpyruvyl transferase in gram-positive bacteria (PMID 10894720).
  forward direction; rate law Ping Pong; recombinant; pH 7.5, 22 °C; Km(UDP-N-acetyl-D-glucosamine) 0.000119 ± 1.6e-05 M, concentration(Phosphoenolpyruvate) 2e-05 to 0.0002 M, Km(Phosphoenolpyruvate) 1.11e-05 ± 2.3e-06 M, kcat/Km(UDP-N-acetyl-D-glucosamine) 6600 M^-1 s^-1, kcat/Km(Phosphoenolpyruvate) 7e+04 M^-1 s^-1, concentration(UDP-N-acetyl-D-glucosamine) 0.0001 to 0.001 M, concentration(unknown compound) 5e-08 M, kcat 0.78 ± 0.03 s^-1
  forward direction; inhibited by Phosphonomycin

Reaction: Phosphoenolpyruvate + UDP-N-acetyl-D-glucosamine <-> Phosphate + UDP-N-acetyl-3-(1-carboxyvinyl)-D-glucosamine (SABIO-RK)